Pathway: isopentenyl diphosphate biosynthesis via DXP pathway
Organism: Xanthomonas oryzae pv. oryzae (strain MAFF 311018)

Class: Isoprenoid biosynthesis

Sub-pathway: isopentenyl diphosphate from 1-deoxy-D-xylulose 5-phosphate
Step 1 of 6: 1-deoxy-D-xylulose 5-phosphate reductoisomerase, gene dxr (XOO1860), UniProt Q2P4B2, EC 1.1.1.267
  1-deoxy-D-xylulose 5-phosphate + NADPH + H(+) => 2-C-methyl-D-erythritol 4-phosphate + NADP(+) [RHEA:13717]
  Cofactors: Mg(2+), Mn(2+)
  Function: Catalyzes the NADPH-dependent rearrangement and reduction of 1-deoxy-D-xylulose-5-phosphate (DXP) to 2-C-methyl-D-erythritol 4-phosphate (MEP).
  Evidence for the pathway: by sequence model
Step 2 of 6: 2-C-methyl-D-erythritol 4-phosphate cytidylyltransferase, gene ispD (XOO2812), UniProt Q2P1L0, EC 2.7.7.60
  2-C-methyl-D-erythritol 4-phosphate + CTP + H(+) = 4-CDP-2-C-methyl-D-erythritol + diphosphate [RHEA:13429]
  Function: Catalyzes the formation of 4-diphosphocytidyl-2-C-methyl-D-erythritol from CTP and 2-C-methyl-D-erythritol 4-phosphate (MEP).
  Evidence for the pathway: by sequence model
Step 3 of 6: 4-diphosphocytidyl-2-C-methyl-D-erythritol kinase, gene ispE (XOO3406), UniProt Q2NZW6, EC 2.7.1.148
  4-CDP-2-C-methyl-D-erythritol + ATP = 4-CDP-2-C-methyl-D-erythritol 2-phosphate + ADP + H(+) [RHEA:18437]
  Evidence for the pathway: by sequence model
Step 4 of 6: 2-C-methyl-D-erythritol 2,4-cyclodiphosphate synthase, gene ispF (XOO2811), UniProt Q2P1L1, EC 4.6.1.12
  4-CDP-2-C-methyl-D-erythritol 2-phosphate = 2-C-methyl-D-erythritol 2,4-cyclic diphosphate + CMP [RHEA:23864]
  Cofactors: a divalent metal cation
  Evidence for the pathway: by sequence model
Step 5 of 6: 4-hydroxy-3-methylbut-2-en-1-yl diphosphate synthase (flavodoxin), gene ispG (XOO2095), UniProt Q2P3M7, EC 1.17.7.3
  (2E)-4-hydroxy-3-methylbut-2-enyl diphosphate + oxidized [flavodoxin] + H2O + 2 H(+) = 2-C-methyl-D-erythritol 2,4-cyclic diphosphate + reduced [flavodoxin] [RHEA:43604]
  Cofactors: [4Fe-4S] cluster
  Function: Converts 2C-methyl-D-erythritol 2,4-cyclodiphosphate (ME-2,4cPP) into 1-hydroxy-2-methyl-2-(E)-butenyl 4-diphosphate.
  Evidence for the pathway: by sequence model
Step 6 of 6: 4-hydroxy-3-methylbut-2-enyl diphosphate reductase, gene ispH (XOO1514), UniProt Q2P5A8, EC 1.17.7.4
  isopentenyl diphosphate + 2 oxidized [2Fe-2S]-[ferredoxin] + H2O = (2E)-4-hydroxy-3-methylbut-2-enyl diphosphate + 2 reduced [2Fe-2S]-[ferredoxin] + 2 H(+) [RHEA:24488]
  dimethylallyl diphosphate + 2 oxidized [2Fe-2S]-[ferredoxin] + H2O = (2E)-4-hydroxy-3-methylbut-2-enyl diphosphate + 2 reduced [2Fe-2S]-[ferredoxin] + 2 H(+) [RHEA:24825]
  Cofactors: [4Fe-4S] cluster
  Evidence for the pathway: by sequence model
